# NME2
Type: protein
Organism: Homo sapiens
Identifier: P22392
Protein name: Nucleoside diphosphate kinase B

Curated causal relations that act on it:
- NME2 (Nucleoside diphosphate kinase B) up-regulates the activity of NME2 by phosphorylation at Ser44 (AMKFLRAsEEHLKQH), His118 (QVGRNIIhGSDSVKS).
  Evidence (PMID 8245015; Homo sapiens, MCF-7 cell): An acid-stable (nonhistidine) phosphorylation was identified on autophosphorylated purified recombinant Nm23 proteins and [32P]orthophosphate-labeled human breast carcinoma and murine melanoma Nm23. Phosphoamino acid analysis identified serine as the acid-stable phosphorylation and serine 44 as the major site of phosphorylation. The biological relevance of the novel phosphorylation identified herein is suggested by the direct correlation of in vivo Nm23 acid-stable phosphorylation levels, but not Nm23 NDPK activity, with suppression of tumor metastatic potential among control and nm23-1 transfected murine melanoma cells.
  Evidence (PMID 8132589; in vitro): Using site-directed mutagenesis of the cDNA encoding NM23-H2, we have created a mutant substituting for the amino acid histidine 118, the presumed site of phosphorylation in the formation of the phosphoenzyme intermediate, the nonphosphorylatable amino acid phenylalanine. The H118F mutant protein is shown to be catalytically inactive
- HERC5 (E3 ISG15--protein ligase HERC5) stabilizes NME2 by ubiquitination.
  Evidence (PMID 18535780; Homo sapiens, HEK-293 cell): HERC5 is required for ubiquitination of Nm23B. In summary, Nm23B ubiquitination is mediated by HERC5. Stable Nm23B protein in presence of HERC5 as well as proteasome-independent ubiquitination suggest that ubiquitination of Nm23B serves a different purpose than marking it for degradation.